Advances in multi-omics study of biomarkers of glycolipid metabolism disorder
Advances in multi-omics study of biomarkers of glycolipid metabolism disorder. Xinyi Fang, et al. Comput Struct Biotechnol J. 2022;20:5935-5951. PMC9646750, F1

Genetic variants associated with glycolipid metabolic disorders. a. Overview of canonical signaling mechanisms involved in beta-cell glucose sensing and responses to secretory potentiators or inhibitors. TCF7L2 (Transcription factor 7-like 2) has a role in the canonical Wnt (Wingless-type MMTV integration site) pathway. SLC30A8 (Solute-linked carrier 30, member 8) encodes ZnT8 (Zinc transporter 8) which regulates the influx of zinc into intracellular vesicles of insulin is presumed to be critical for insulin storage and secretion. KCNJ11 (K+ inwardly rectifying channel, subfamily J, member 11) and SUR1 (Sulfonylurea receptor 1) encode KATP channel together, thus indirectly sensing blood glucose concentrations and controlling insulin release. PPARs (Peroxisome proliferator-activated receptors) in glycolipid metabolism disorder. BAT, brown adipose tissue; FFA, free fatty acids; ROS, reactive oxygen species; T2DM, type 2 diabetes mellitus; TG, triglycerides; WAT, white adipose tissue. b. Pharmacogenomics and its targets in glycolipid metabolic disorders. MATE1, multidrug and toxin extrusion 1; OCT, organic cation transporters; SLC47A1, solute carrier family 47 member 1; SUR1, Sulfonylurea receptor 1; KCNJ11, K+ inwardly rectifying channel, subfamily J, member 11; ABCC8, ATP-binding cassette, subfamily C, member 8; GLP-1, glucagon-like peptide-1; GLP-1R, glucagon-like peptide-1 receptor; DPP-4, dipeptidyl peptidase-4; SGLT2, sodium-glucose cotransporter 2; MGT, magnesium transporter; SLC5A2, solute carrier family 5 member 2; PNPLA3, patatin-like phospholipase domain-containing protein 3; MDR1, multidrug resistance gene 1; CYP450, cytochrome P450; HMG-CoA, 3-hydroxy-3-methylglutaryl coenzyme A.

Text mining of the figure suggests these Homo sapiens genes: CTNNB1, TCF7L2, KCNJ11, DPP4, PNPLA3, ABCC8
Text mining of the figure suggests these Mus musculus genes: Ctnnb1, Tcf7l2, Kcnj11, Pnpla3, Abcc8
